SYCP1: pathway-derived functional interactions
Reactome functional interaction network. Organism: Homo sapiens.

SYCP1 is functionally linked, without direction, to [same complex, shared input] DIDO1, FKBP6, HSPA2, RAD21, REC8, SMC1A, SMC1B, SMC3, STAG1, STAG2, STAG3, SYCE1, SYCE2, SYCE3, SYCP2, SYCP3, TEX12, UBE2I.